Type: small molecule
Organism: Homo sapiens

Targets:
1. [this small molecule] up-regulates the quantity of trans-tetradec-2-enoyl-CoA (small molecule) as its precursor. PMID 18227065

Regulator: myristoyl-CoA(4-)
Identifier: CHEBI:57385